trilostane
Homo sapiens, Comparative Toxicogenomics Database, MeSH C009954

Interactions in context:
- FGF9 protein inhibits the reaction [[FSHB protein co-treated with IGF1 protein co-treated with trilostane] results in increased abundance of Pregnenolone] (PMID 22798350)
- [FSHB protein co-treated with IGF1 protein co-treated with trilostane] results in increased abundance of Pregnenolone (PMID 22798350)
